MNXR197610: reaction in the MetaNetX namespace

Reaction: 2 a nascent peptidoglycan dimer (E. faecium, tetrapeptide) (MNXM10538) = D-alanine (MNXM1105731) + a peptidoglycan tetramer with an L,D cross-link (Enterococcus faecium) (MNXM15407)
Not balanced or not checked.
Compounds:
- a nascent peptidoglycan dimer (E. faecium, tetrapeptide) (MNXM10538; metacycM:CPD-12308), C135H222N20O45P2, charge -2, SMILES CC(=O)N[C@H]1[C@H](O[C@H]2[C@H](O[C@H](C)C(=O)N[C@@H](C)C(=O)N[C@H](CCC(=O)N[C@@H](CCCCNC(=O)C[C@@H]([NH3+])C(N)=O)C(=O)N[C@H](C)C(=O)[O-])C(N)=O)[C@@H](NC(C)=O)[C@@H](OP(=O)([O-])OP(=O)([O-])OC/C=C(/C)CC/C=C(/C)CC/C=C(/C)CC/C=C(/C)CC/C=C(/C)CC/C=C(/C)CC/C=C(/C)CC/C=C(/C)CC/C=C(\C)CC/C=C(\C)CCC=C(C)C)O[C@@H]2CO)O[C@H](CO)[C@@H](O[C@@H]2O[C@H](CO)[C@@H](O[C@@H]3O[C@H](CO)[C@@H](O)[C@H](O)[C@H]3NC(C)=O)[C@H](O[C@H](C)C(=O)N[C@@H](C)C(=O)N[C@H](CCC(=O)N[C@@H](CCCCNC(=O)C[C@@H]([NH3+])C(N)=O)C(=O)N[C@H](C)C(=O)[O-])C(N)=O)[C@H]2NC(C)=O)[C@@H]1O
- D-alanine (MNXM1105731; chebi:57416), C3H7NO2, charge 0, SMILES C[C@@H]([NH3+])C(=O)[O-]
- a peptidoglycan tetramer with an L,D cross-link (Enterococcus faecium) (MNXM15407; metacycM:CPD-12309), C218H357N41O84P2*3, charge -1, SMILES [*]O[C@@H]1O[C@H](CO)[C@@H](O[C@@H]2O[C@H](CO)[C@@H](O[C@@H]3O[C@H](CO)[C@@H](O[C@@H]4O[C@H](CO)[C@@H](O[*])[C@H](O)[C@H]4NC(C)=O)[C@H](O[C@H](C)C(=O)N[C@@H](C)C(=O)N[C@H](CCC(=O)N[C@@H](CCCCNC(=O)C[C@@H]([NH3+])C(N)=O)C(=O)N[C@H](C)C(=O)N[C@H](C)C(=O)[O-])C(N)=O)[C@H]3NC(C)=O)[C@H](O)[C@H]2NC(C)=O)[C@H](O[C@H](C)C(=O)N[C@@H](C)C(=O)N[C@H](CCC(=O)N[C@@H](CCCCNC(=O)C[C@@H]([NH3+])C(=O)NC(=O)[C@H](CCCCNC(=O)C[C@@H]([NH3+])C(N)=O)NC(=O)CC[C@@H](NC(=O)[C@H](C)NC(=O)[C@@H](C)O[C@@H]2[C@@H](NC(C)=O)[C@H](O[C@H]3[C@H](O)[C@@H](NC(C)=O)[C@H](O[C@H]4[C@H](O[C@H](C)C(=O)N[C@@H](C)C(=O)N[C@H](CCC(=O)N[C@@H](CCCCNC(=O)C[C@@H]([NH3+])C(N)=O)C(=O)N[C@H](C)C(=O)N[C@H](C)C(=O)[O-])C(N)=O)[C@@H](NC(C)=O)[C@@H](OP(=O)([O-])OP(=O)([O-])OC/C=C(/C)CC/C=C(/C)CC/C=C(/C)CC/C=C(/C)CC/C=C(/C)CC/C=C(/C)CC/C=C(/C)CC/C=C(/C)CC/C=C(\C)CC/C=C(\C)CCC=C(C)C)O[C@@H]4CO)O[C@@H]3CO)O[C@H](CO)[C@H]2O[C@@H]2O[C@H](CO)[C@@H](O[*])[C@H](O)[C@H]2NC(C)=O)C(N)=O)C(=O)N[C@H](C)C(=O)[O-])C(N)=O)[C@H]1NC(C)=O

The same reaction in each source database:
- ModelSEED rxn47036: 2 a peptidoglycan dimer (tetrapeptide) = D-Alanine + a peptidoglycan tetramer with L,D cross-links (L-lys-D-Asn-L-Lys)
